3-O-beta-D-glucopyranosyl-beta-D-glucuronide phosphorylase
Rhea reaction RHEA:78699

Enzyme classification: EC 2.4.1.392, 3-O-beta-D-glucopyranosyl-beta-D-glucuronide phosphorylase
Equation: a 3-O-beta-D-glucosyl-beta-D-glucuronoside + phosphate = a beta-D-glucuronoside + alpha-D-glucose 1-phosphate
Left side:
- a 3-O-beta-D-glucosyl-beta-D-glucuronoside [3-O-β-D-glucosyl-β-D-glucuronoside]: CHEBI:229542; formula C12H18O12R, charge -1; SMILES *O[C@@H]1O[C@H](C(=O)[O-])[C@@H](O)[C@H](O[C@@H]2O[C@H](CO)[C@@H](O)[C@H](O)[C@H]2O)[C@H]1O
- phosphate [hydrogenphosphate]: CHEBI:43474; formula HO4P, charge -2; SMILES O=P([O-])([O-])O
Right side:
- a beta-D-glucuronoside [β-D-glucosiduronate]: CHEBI:83411; formula C6H8O7R, charge -1; SMILES *O[C@@H]1O[C@H](C(=O)[O-])[C@@H](O)[C@H](O)[C@H]1O
- alpha-D-glucose 1-phosphate [α-D-glucose 1-phosphate(2−)]: CHEBI:58601; formula C6H11O9P, charge -2; SMILES O=P([O-])([O-])O[C@H]1O[C@H](CO)[C@@H](O)[C@H](O)[C@H]1O
Reaction SMILES (left to right): *O[C@@H]1O[C@H](C(=O)[O-])[C@@H](O)[C@H](O[C@@H]2O[C@H](CO)[C@@H](O)[C@H](O)[C@H]2O)[C@H]1O.O=P([O-])([O-])O>>*O[C@@H]1O[C@H](C(=O)[O-])[C@@H](O)[C@H](O)[C@H]1O.O=P([O-])([O-])O[C@H]1O[C@H](CO)[C@@H](O)[C@H](O)[C@H]1O
Status: approved, chemically balanced.
Cross-references: MetaCyc RXN-23704; KEGG R13125

Enzymes curated in Swiss-Prot (1 proteins, 1 organisms):
- Paenibacillus borealis: PBOR_13355, 3-O-beta-D-glucopyranosyl-beta-D-glucuronide phosphorylase (A0A089MMR2; experimental; PMID:35947916)

Literature: PMID:35947916
